SKAP2 (src kinase associated phosphoprotein 2)
Homo sapiens, PhosphoSitePlus regulatory sites

Protein type: Adaptor/scaffold
UniProt: O75563

Modified sites with a known effect (2):
- Y75 phosphorylation: DAEDGEEyDDPFAGP | function: molecular association, regulation; protein conformation | protein binding: LYN (induced); Hck (induced); Lck (induced); BLK (induced); FRK (induced); Fyn (induced) | PMID 21719704; 38483858
- Y261 phosphorylation: QPIDDEIyEELPEEE | process: cell motility, induced | note: macrophages migration towards cancer cells | PMID 26577701
